Possible effects of Ascaris lumbricoides infection on atopy and asthma
Interactions between helminth parasites and allergy. Philip J Cooper. Curr Opin Allergy Clin Immunol. ;9(1):29-37. PMC2680069, F3

Possible effects of Ascaris lumbricoides infection on atopy and asthma. The human response to exposure to A. lumbricoides is likely to be modified by host genetic factors and other factors including the intensity of infection and the age at which first infections occur. Exposure to A. lumbricoides could affect the development of allergen skin test reactivity in 4 ways (shown by paths 1-2-3, 1-2-4-7 and 1-4). Pathway 9-10 represents the effect of chronic infections - a high IgG4/low IgE response to A. lumbricoides or modified Th2 response [reference ] develops and may lead to the suppression of allergen skin test reactivity. The pathways leading from step1 would be associated with a high IgE/low IgG4 response to A. lumbricoides. Pathway 7 represents the enhancement of allergen skin test reactivity by an unknown mechanism. Exposure to A. lumbricoides could cause or increase asthma symptoms and bronchial hyper-reactivity via enhanced allergen skin test reactivity (paths 7-6, 1-2-3-6, and 1-4-6) or be independent of allergen skin test reactivity (paths 1-5 and 8) or independent of both anti-Ascaris IgE and allergen skin test reactivity (8). Suppression of asthma symptoms and or BHR could occur via path 9-11, although there is very limited evidence in support of this. Shown are published associations from cross-sectional studies and presumed causal directions (arrows). Reference numbers are shown in brackets.
